Organism: Yersinia pseudotuberculosis serotype I (strain IP32953)

Sub-pathway: protein N(6)-(lipoyl)lysine from octanoyl-[acyl-carrier-protein]
Step 1 of 2: Octanoyltransferase, gene lipB (YPTB1092), UniProt Q66DF4, EC 2.3.1.181
  octanoyl-[ACP] + L-lysyl-[protein] = N(6)-octanoyl-L-lysyl-[protein] + holo-[ACP] + H(+) [RHEA:17665]
  Location: Cytoplasm
  Function: Catalyzes the transfer of endogenously produced octanoic acid from octanoyl-acyl-carrier-protein onto the lipoyl domains of lipoate-dependent enzymes. Lipoyl-ACP can also act as a substrate although octanoyl-ACP is likely to be the physiological substrate.
  Evidence for the pathway: by sequence model
Step 2 of 2: Lipoyl synthase, gene lipA (YPTB1091), UniProt Q66DF5, EC 2.8.1.8
  [[Fe-S] cluster scaffold protein carrying a second [4Fe-4S](2+) cluster] + N(6)-octanoyl-L-lysyl-[protein] + 2 oxidized [2Fe-2S]-[ferredoxin] + 2 S-adenosyl-L-methionine + 4 H(+) = [[Fe-S] cluster scaffold protein] + N(6)-[(R)-dihydrolipoyl]-L-lysyl-[protein] + 4 Fe(3+) + 2 hydrogen sulfide + 2 5'-deoxyadenosine + 2 L-methionine + 2 reduced [2Fe-2S]-[ferredoxin] [RHEA:16585]
  Cofactors: [4Fe-4S] cluster
  Location: Cytoplasm
  Function: Catalyzes the radical-mediated insertion of two sulfur atoms into the C-6 and C-8 positions of the octanoyl moiety bound to the lipoyl domains of lipoate-dependent enzymes, thereby converting the octanoylated domains into lipoylated derivatives.
  Evidence for the pathway: by sequence model

Pathway: protein lipoylation via endogenous pathway (protein modification) in Yersinia pseudotuberculosis serotype I (strain IP32953).
